Reaction: 3-methoxybenzaldehyde + H2O2 = 3-Methoxybenzyl alcohol + O2
Mass and charge balanced.
Compounds:
- 3-methoxybenzaldehyde (MNXM36601; chebi:136805), C8H8O2, charge 0, SMILES COC1=CC(C=O)=CC=C1
- H2O2 (MNXM732620; chebi:16240), H2O2, charge 0, SMILES [H]OO[H]
- 3-Methoxybenzyl alcohol (MNXM36604; chebi:1580), C8H10O2, charge 0, SMILES COC1=CC=CC(CO)=C1
- O2 (MNXM735438; chebi:15379), O2, charge 0, SMILES O=O

The same reaction in each source database:
- SABIO-RK: O2 + 3-Methoxybenzyl alcohol = H2O2 + 3-Methoxybenzaldehyde

Names: aryl-alcohol oxidase
EC numbers: 1.1.3.7 (aryl-alcohol oxidase)
Source identifiers: SABIO-RK 10300
MetaNetX MNXR129596
